hsa-miR-135b-3p
Homo sapiens, DIANA-TarBase

Experimentally supported targets (45):
- CCNT2 (cyclin T2)
- CDT1 (chromatin licensing and DNA replication factor 1)
- PMP22 (peripheral myelin protein 22)
- RBBP7 (RB binding protein 7, chromatin remodeling factor)
- ADNP (activity dependent neuroprotector homeobox)
- KLHL42 (kelch like family member 42)
- ZNF675 (zinc finger protein 675)
- ADAR (adenosine deaminase RNA specific)
- BAG3 (BAG cochaperone 3)
- STAG1 (STAG1 cohesin complex component)
- YWHAG (tyrosine 3-monooxygenase/tryptophan 5-monooxygenase activation protein gamma)
- EIF3D (eukaryotic translation initiation factor 3 subunit D)
- ITM2C (integral membrane protein 2C)
- EXOC5 (exocyst complex component 5)
- NTN4 (netrin 4)
- CNN3 (calponin 3)
- EIF2AK1 (eukaryotic translation initiation factor 2 alpha kinase 1)
- HMGA2 (high mobility group AT-hook 2)
- RTCB (RNA 2',3'-cyclic phosphate and 5'-OH ligase)
- WNT5A (Wnt family member 5A)
- CNBP (CCHC-type zinc finger nucleic acid binding protein)
- MYL9 (myosin light chain 9)
- FLNA (filamin A)
- TUBB6 (tubulin beta 6 class V)
- PI4KB (phosphatidylinositol 4-kinase beta)
- LMO7 (LIM domain 7)
- SMURF2 (SMAD specific E3 ubiquitin protein ligase 2)
- ZNF43 (zinc finger protein 43)
- ZBTB41 (zinc finger and BTB domain containing 41)
- VPS13D (vacuolar protein sorting 13 homolog D)
- MKI67 (marker of proliferation Ki-67)
- LOX (lysyl oxidase)
- PFN1 (profilin 1)
- KIF20A (kinesin family member 20A)
- CPSF7 (cleavage and polyadenylation specific factor 7)
- CAPNS1 (calpain small subunit 1)
- VIM (vimentin)
- PABPC4 (poly(A) binding protein cytoplasmic 4)
- B4GALT5 (beta-1,4-galactosyltransferase 5)
- BTG1 (BTG anti-proliferation factor 1)
- ZNF91 (zinc finger protein 91)
- SNIP1 (Smad nuclear interacting protein 1)
- H2AC11 (H2A clustered histone 11)
- CELF1 (CUGBP Elav-like family member 1)
- SQSTM1 (sequestosome 1)
